OR4C12 (Homo sapiens): relations recorded in Comparative Toxicogenomics Database
This database curates links between chemicals and genes. Its gene-to-gene pairs are inferred by rule, often only because both genes are linked to the same chemical, so the cited papers may not show a direct effect.

OR4C12 is affected by 2-palmitoylglycerol [PMID 37199045]; CGP 52608 [PMID 28238834]; aflatoxin B1 [PMID 27153756]; benzo[a]pyrene [PMID 27901495]; valproic acid [PMID 29154799].
OR4C12 is in a complex with RORA.